mmu-miR-3109-3p
Mus musculus, miRTarBase

Content: experimentally tested microRNA to target interactions; genes are those of the organism named

Weak evidence from HITS-CLIP, PMID 21258322 (11):
Ap1s3, Gaa, Gjc3, Isg20l2, Onecut3, Rmi2, Six3, Slc18b1, Ston2, Zbtb8a, Zfp488

Weak evidence from HITS-CLIP, PMID 25083871 (1):
- Tnfrsf10b (tumor necrosis factor receptor superfamily, member 10b)
